MNXR104711: D Tagatose transport via PEPPyr PTS periplasm

Reaction: D-Tagatose 1-phosphate (MNXM11293) [side 1] + pyruvate (MNXM23) [side 1] = keto-D-tagatose (MNXM1364100) [side 2] + 2 H(+) (MNXM1) [side 1] + phosphoenolpyruvate (MNXM73) [side 1]
Mass and charge balanced. Transport between compartments.
Compounds:
- D-Tagatose 1-phosphate (MNXM11293; chebi:170862), C6H13O9P, charge 0, SMILES O=C(COP(=O)(O)O)[C@@H](O)[C@@H](O)[C@H](O)CO
- pyruvate (MNXM23; chebi:15361), C3H3O3, charge -1, SMILES CC(=O)C(=O)[O-]
- keto-D-tagatose (MNXM1364100; chebi:47693), C6H12O6, charge 0, SMILES O=C(CO)[C@@H](O)[C@@H](O)[C@H](O)CO
- H(+) (MNXM1; mnx:PROTON), H, charge 1, SMILES [H+]
- phosphoenolpyruvate (MNXM73; chebi:58702), C3H2O6P, charge -3, SMILES C=C(OP(=O)([O-])[O-])C(=O)[O-]

The same reaction in each source database:
- BiGG TAGptspp (D Tagatose transport via PEPPyr PTS periplasm): Pyruvate [cytosol] + D-Tagatose-1-phosphate [cytosol] = Phosphoenolpyruvate [cytosol] + D-Tagatose [periplasm]
